Organism: Staphylococcus aureus subsp. aureus N315
Source: RegPrecise 3
Regulator type: RNA regulatory element
Size: 1 genes in 1 operons
Method: comparative genomics reconstruction; positions are relative to the first gene's start codon

Regulated operons:
Operon alaS
  Element: AATTCGTATAAAGAT... at -310 (score 90.6)
  alaS (SA1446): Alanyl-tRNA synthetase (EC 6.1.1.7)

Regulon: T-box(Ala) regulon
Biological process: Amino acid metabolism
Effector: Ala-tRNA
Regulator family: RF00230
Regulog: T-box(Ala) - Staphylococcaceae
